iEcolC_1368: Glycerophospholipid Metabolism (part 1 of 2)
Organism: Escherichia coli ATCC 8739
246 reactions and 24 genes.

1. Acyl-(acyl carrier protein):phosphate acyltransferase (C12:0)
   Dodecanoyl-ACP (n-C12:0ACP) + H+ + Phosphate => Acyl carrier protein + Dodecanoly-phosphate (n-C12:0)  (cytosol)
   Genes: EcolC_2507 and EcolC_2511
   MetaNetX MNXR95395

2. Acyl-phosphate:glycerol-3-phosphate acyltransferase (C12:0)
   Dodecanoly-phosphate (n-C12:0) + Glycerol 3-phosphate => 1-dodecanoyl-sn-glycerol 3-phosphate + H+ + Phosphate  (cytosol)
   Genes: EcolC_0640
   MetaNetX MNXR95869

3. 1-tetradecanoyl-sn-glycerol 3-phosphate O-acyltransferase (n-C12:0), EC 2.3.1.51
   1-dodecanoyl-sn-glycerol 3-phosphate + Dodecanoyl-ACP (n-C12:0ACP) => Acyl carrier protein + 1,2-didodecanoyl-sn-glycerol 3-phosphate  (cytosol)
   Genes: EcolC_0679
   MetaNetX MNXR95558

4. CDP-diacylglycerol synthetase (n-C12:0), EC 2.7.7.41
   CTP + H+ + 1,2-didodecanoyl-sn-glycerol 3-phosphate => CDP-1,2-didodecanoylglycerol + Diphosphate  (cytosol)
   Genes: EcolC_3485
   MetaNetX MNXR97154

5. CDP-Diacylglycerol pyrophostatase (n-C12:0), EC 3.6.1.26
   CDP-1,2-didodecanoylglycerol + H2O => CMP + 2 H+ + 1,2-didodecanoyl-sn-glycerol 3-phosphate  (cytosol)
   Genes: EcolC_4100
   MetaNetX MNXR96500

6. Phosphatidate phosphatase (n-C12:0)
   H2O + 1,2-didodecanoyl-sn-glycerol 3-phosphate => 1,2-Diacyl-sn-glycerol (didodecanoyl, n-C12:0) + Phosphate  (cytosol)
   Genes: EcolC_2348
   MetaNetX MNXR102347

7. Diacylglycerol kinase (n-C12:0)
   1,2-Diacyl-sn-glycerol (didodecanoyl, n-C12:0) + ATP => ADP + H+ + 1,2-didodecanoyl-sn-glycerol 3-phosphate  (cytosol)
   Genes: EcolC_3986
   MetaNetX MNXR97091

8. Phosphatidylglycerol synthase (n-C12:0), EC 2.7.8.5
   CDP-1,2-didodecanoylglycerol + Glycerol 3-phosphate => CMP + H+ + Phosphatidylglycerophosphate (didodecanoyl, n-C12:0)  (cytosol)
   Genes: EcolC_1727
   MetaNetX MNXR102589

9. Phosphatidylglycerol phosphate phosphatase (n-C14:0), EC 3.1.3.27
   H2O + Phosphatidylglycerophosphate (didodecanoyl, n-C12:0) => Phosphatidylglycerol (didodecanoyl, n-C12:0) + Phosphate  (cytosol)
   Genes: EcolC_2348 or EcolC_3215
   MetaNetX MNXR102560

10. Lysophospholipase L2 (acyltransferase, 2-acyl-glycerophosphoethanolamine, n-C12:0)
   2-Acyl-sn-glycero-3-phosphoethanolamine (n-C12:0) + Phosphatidylglycerol (didodecanoyl, n-C12:0) => Acyl phosphatidylglycerol (n-C12:0) + Sn-Glycero-3-phosphoethanolamine  (cytosol)
   Genes: EcolC_4183
   MetaNetX MNXR101169

11. Glycerophosphodiester phosphodiesterase (Glycerophosphoethanolamine), EC 3.1.4.46, 3.1.4.2
   Sn-Glycero-3-phosphoethanolamine + H2O => Ethanolamine + Glycerol 3-phosphate + H+  (cytosol)
   Genes: EcolC_0267
   Rhea 29320, 29322; KEGG R01470; MetaNetX MNXR100411

12. Acyl-phosphate:glycerol-3-phosphate acyltransferase (C14:0)
   Glycerol 3-phosphate + Tetradecanoyl-phosphate (n-C14:0) => 1-tetradecanoyl-sn-glycerol 3-phosphate + H+ + Phosphate  (cytosol)
   Genes: EcolC_0640
   MetaNetX MNXR95870

13. 1-tetradecanoyl-sn-glycerol 3-phosphate O-acyltransferase (n-C14:0), EC 2.3.1.51
   1-tetradecanoyl-sn-glycerol 3-phosphate + Myristoyl-ACP (n-C14:0ACP) => Acyl carrier protein + 1,2-ditetradecanoyl-sn-glycerol 3-phosphate  (cytosol)
   Genes: EcolC_0679
   MetaNetX MNXR95559

14. CDP-diacylglycerol synthetase (n-C14:0), EC 2.7.7.41
   CTP + H+ + 1,2-ditetradecanoyl-sn-glycerol 3-phosphate => CDP-1,2-ditetradecanoylglycerol + Diphosphate  (cytosol)
   Genes: EcolC_3485
   MetaNetX MNXR97155

15. CDP-Diacylglycerol pyrophostatase (n-C14:0), EC 3.6.1.26
   CDP-1,2-ditetradecanoylglycerol + H2O => CMP + 2 H+ + 1,2-ditetradecanoyl-sn-glycerol 3-phosphate  (cytosol)
   Genes: EcolC_4100
   MetaNetX MNXR96501

16. Phosphatidate phosphatase (n-C14:0)
   H2O + 1,2-ditetradecanoyl-sn-glycerol 3-phosphate => 1,2-Diacyl-sn-glycerol (ditetradecanoyl, n-C14:0) + Phosphate  (cytosol)
   Genes: EcolC_2348
   MetaNetX MNXR102348

17. Diacylglycerol kinase (n-C14:0)
   1,2-Diacyl-sn-glycerol (ditetradecanoyl, n-C14:0) + ATP => ADP + H+ + 1,2-ditetradecanoyl-sn-glycerol 3-phosphate  (cytosol)
   Genes: EcolC_3986
   MetaNetX MNXR97092

18. Phosphatidylglycerol synthase (n-C14:0)
   CDP-1,2-ditetradecanoylglycerol + Glycerol 3-phosphate => CMP + H+ + Phosphatidylglycerophosphate (ditetradecanoyl, n-C14:0)  (cytosol)
   Genes: EcolC_1727
   MetaNetX MNXR102590

19. Phosphatidylglycerol phosphate phosphatase (n-C14:0)
   H2O + Phosphatidylglycerophosphate (ditetradecanoyl, n-C14:0) => Phosphatidylglycerol (ditetradecanoyl, n-C14:0) + Phosphate  (cytosol)
   Genes: EcolC_2348 or EcolC_3215
   MetaNetX MNXR102561

20. Lysophospholipase L2 (acyltransferase, 2-acyl-glycerophosphoethanolamine, n-C14:0)
   2-Acyl-sn-glycero-3-phosphoethanolamine (n-C14:0) + Phosphatidylglycerol (ditetradecanoyl, n-C14:0) => Acyl phosphatidylglycerol (n-C14:0) + Sn-Glycero-3-phosphoethanolamine  (cytosol)
   Genes: EcolC_4183
   MetaNetX MNXR101170

21. Lysophospholipase L2 (acyltransferase, 2-acyl-glycerophosphoglycerol, n-C14:0)
   2-Acyl-sn-glycero-3-phosphoglycerol (n-C14:0) + Phosphatidylglycerol (ditetradecanoyl, n-C14:0) => Acyl phosphatidylglycerol (n-C14:0) + Glycerophosphoglycerol  (cytosol)
   Genes: EcolC_4183
   MetaNetX MNXR101177

22. Glycerophosphodiester phosphodiesterase (Glycerophosphoglycerol), EC 3.1.4.46
   Glycerophosphoglycerol + H2O => Glycerol 3-phosphate + Glycerol + H+  (cytosol)
   Genes: EcolC_0267
   MetaNetX MNXR100413

23. Acyl-phosphate:glycerol-3-phosphate acyltransferase (C14:1)
   Glycerol 3-phosphate + Tetradecanoyl-phosphate (n-C14:1) => 1-tetradec-7-enoyl-sn-glycerol 3-phosphate + H+ + Phosphate  (cytosol)
   Genes: EcolC_0640
   MetaNetX MNXR95871

24. 1-tetradec-7-enoyl-sn-glycerol 3-phosphate O-acyltransferase (n-C14:1), EC 2.3.1.51
   1-tetradec-7-enoyl-sn-glycerol 3-phosphate + Cis-tetradec-7-enoyl-[acyl-carrier protein] (n-C14:1) => Acyl carrier protein + 1,2-ditetradec-7-enoyl-sn-glycerol 3-phosphate  (cytosol)
   Genes: EcolC_0679
   MetaNetX MNXR95560

25. CDP-diacylglycerol synthetase (n-C14:1), EC 2.7.7.41
   CTP + H+ + 1,2-ditetradec-7-enoyl-sn-glycerol 3-phosphate => CDP-1,2-ditetradec-7-enoylglycerol + Diphosphate  (cytosol)
   Genes: EcolC_3485
   MetaNetX MNXR97156

26. CDP-Diacylglycerol pyrophostatase (n-C14:1), EC 3.6.1.26
   CDP-1,2-ditetradec-7-enoylglycerol + H2O => CMP + 2 H+ + 1,2-ditetradec-7-enoyl-sn-glycerol 3-phosphate  (cytosol)
   Genes: EcolC_4100
   MetaNetX MNXR96502

27. Phosphatidate phosphatase (n-C14:1)
   H2O + 1,2-ditetradec-7-enoyl-sn-glycerol 3-phosphate => 1,2-Diacyl-sn-glycerol (ditetradec-7-enoyl, n-C14:1) + Phosphate  (cytosol)
   Genes: EcolC_2348
   MetaNetX MNXR102349

28. Diacylglycerol kinase (n-C14:1)
   1,2-Diacyl-sn-glycerol (ditetradec-7-enoyl, n-C14:1) + ATP => ADP + H+ + 1,2-ditetradec-7-enoyl-sn-glycerol 3-phosphate  (cytosol)
   Genes: EcolC_3986
   MetaNetX MNXR97093

29. Phosphatidylglycerol synthase (n-C14:1)
   CDP-1,2-ditetradec-7-enoylglycerol + Glycerol 3-phosphate => CMP + H+ + Phosphatidylglycerophosphate (ditetradec-7-enoyl, n-C14:1)  (cytosol)
   Genes: EcolC_1727
   MetaNetX MNXR102591

30. Phosphatidylglycerol phosphate phosphatase (n-C14:1)
   H2O + Phosphatidylglycerophosphate (ditetradec-7-enoyl, n-C14:1) => Phosphatidylglycerol (ditetradec-7-enoyl, n-C14:1) + Phosphate  (cytosol)
   Genes: EcolC_2348 or EcolC_3215
   MetaNetX MNXR102562

31. Lysophospholipase L2 (acyltransferase, 2-acyl-glycerophosphoethanolamine, n-C14:1)
   2-Acyl-sn-glycero-3-phosphoethanolamine (n-C14:1) + Phosphatidylglycerol (ditetradec-7-enoyl, n-C14:1) => Acyl phosphatidylglycerol (n-C14:1) + Sn-Glycero-3-phosphoethanolamine  (cytosol)
   Genes: EcolC_4183
   MetaNetX MNXR101171

32. Lysophospholipase L2 (acyltransferase, 2-acyl-glycerophosphoglycerol, n-C14:1)
   2-Acyl-sn-glycero-3-phosphoglycerol (n-C14:1) + Phosphatidylglycerol (ditetradec-7-enoyl, n-C14:1) => Acyl phosphatidylglycerol (n-C14:1) + Glycerophosphoglycerol  (cytosol)
   Genes: EcolC_4183
   MetaNetX MNXR101178

33. Phosphatidylserine syntase (n-C14:1)
   CDP-1,2-ditetradec-7-enoylglycerol + L-Serine => CMP + H+ + Phosphatidylserine (ditetradec-7-enoyl, n-C14:1)  (cytosol)
   Genes: EcolC_1092
   MetaNetX MNXR103268

34. Phosphatidylserine decarboxylase (n-C14:1)
   H+ + Phosphatidylserine (ditetradec-7-enoyl, n-C14:1) => CO2 + Phosphatidylethanolamine (ditetradec-7-enoyl, n-C14:1)  (cytosol)
   Genes: EcolC_3850
   MetaNetX MNXR103231

35. Acyl-phosphate:glycerol-3-phosphate acyltransferase (C16:0)
   Glycerol 3-phosphate + Hexadecanoyl-phosphate (n-C16:0) => 1-hexadecanoyl-sn-glycerol 3-phosphate + H+ + Phosphate  (cytosol)
   Genes: EcolC_0640
   MetaNetX MNXR95872

36. 1-hexadecanoyl-sn-glycerol 3-phosphate O-acyltransferase (n-C16:0), EC 2.3.1.51
   1-hexadecanoyl-sn-glycerol 3-phosphate + Palmitoyl-ACP (n-C16:0ACP) => Acyl carrier protein + 1,2-dihexadecanoyl-sn-glycerol 3-phosphate  (cytosol)
   Genes: EcolC_0679
   MetaNetX MNXR95561

37. CDP-diacylglycerol synthetase (n-C16:0), EC 2.7.7.41
   CTP + H+ + 1,2-dihexadecanoyl-sn-glycerol 3-phosphate => CDP-1,2-dihexadecanoylglycerol + Diphosphate  (cytosol)
   Genes: EcolC_3485
   MetaNetX MNXR97157

38. CDP-Diacylglycerol pyrophostatase (n-C16:0), EC 3.6.1.26
   CDP-1,2-dihexadecanoylglycerol + H2O => CMP + 2 H+ + 1,2-dihexadecanoyl-sn-glycerol 3-phosphate  (cytosol)
   Genes: EcolC_4100
   MetaNetX MNXR96503

39. Phosphatidate phosphatase (n-C16:0), EC 3.1.3.4
   H2O + 1,2-dihexadecanoyl-sn-glycerol 3-phosphate => 1,2-Diacyl-sn-glycerol (dihexadecanoyl, n-C16:0) + Phosphate  (cytosol)
   Genes: EcolC_2348
   MetaNetX MNXR102350

40. Diacylglycerol kinase (n-C16:0), EC 2.7.1.107
   1,2-Diacyl-sn-glycerol (dihexadecanoyl, n-C16:0) + ATP => ADP + H+ + 1,2-dihexadecanoyl-sn-glycerol 3-phosphate  (cytosol)
   Genes: EcolC_3986
   MetaNetX MNXR97094

41. Phosphatidylglycerol synthase (n-C16:0), EC 2.7.8.5
   CDP-1,2-dihexadecanoylglycerol + Glycerol 3-phosphate => CMP + H+ + Phosphatidylglycerophosphate (dihexadecanoyl, n-C16:0)  (cytosol)
   Genes: EcolC_1727
   MetaNetX MNXR102592

42. Phosphatidylglycerol phosphate phosphatase (n-C16:0), EC 3.1.3.27
   H2O + Phosphatidylglycerophosphate (dihexadecanoyl, n-C16:0) => Phosphatidylglycerol (dihexadecanoyl, n-C16:0) + Phosphate  (cytosol)
   Genes: EcolC_3215 or EcolC_2348
   MetaNetX MNXR102563

43. Lysophospholipase L2 (acyltransferase, 2-acyl-glycerophosphoethanolamine, n-C16:0)
   2-Acyl-sn-glycero-3-phosphoethanolamine (n-C16:0) + Phosphatidylglycerol (dihexadecanoyl, n-C16:0) => Acyl phosphatidylglycerol (n-C16:0) + Sn-Glycero-3-phosphoethanolamine  (cytosol)
   Genes: EcolC_4183
   MetaNetX MNXR101172

44. Lysophospholipase L2 (acyltransferase, 2-acyl-glycerophosphoglycerol, n-C16:0)
   2-Acyl-sn-glycero-3-phosphoglycerol (n-C16:0) + Phosphatidylglycerol (dihexadecanoyl, n-C16:0) => Acyl phosphatidylglycerol (n-C16:0) + Glycerophosphoglycerol  (cytosol)
   Genes: EcolC_4183
   MetaNetX MNXR101179

45. Phosphatidylserine syntase (n-C16:0), EC 2.7.8.8
   CDP-1,2-dihexadecanoylglycerol + L-Serine => CMP + H+ + Phosphatidylserine (dihexadecanoyl, n-C16:0)  (cytosol)
   Genes: EcolC_1092
   MetaNetX MNXR103269

46. Phosphatidylserine decarboxylase (n-C16:0), EC 4.1.1.65
   H+ + Phosphatidylserine (dihexadecanoyl, n-C16:0) => CO2 + Phosphatidylethanolamine (dihexadecanoyl, n-C16:0)  (cytosol)
   Genes: EcolC_3850
   MetaNetX MNXR103232

47. Acyl-phosphate:glycerol-3-phosphate acyltransferase (C16:1)
   Glycerol 3-phosphate + Hexadecanoyl-phosphate (n-C16:1) => 1-hexadec-9-enoyl-sn-glycerol 3-phosphate + H+ + Phosphate  (cytosol)
   Genes: EcolC_0640
   MetaNetX MNXR95873

48. 1-hexadec-7-enoyl-sn-glycerol 3-phosphate O-acyltransferase (n-C16:1), EC 2.3.1.51
   1-hexadec-9-enoyl-sn-glycerol 3-phosphate + Cis-hexadec-9-enoyl-[acyl-carrier protein] (n-C16:1) => Acyl carrier protein + 1,2-dihexadec-9-enoyl-sn-glycerol 3-phosphate  (cytosol)
   Genes: EcolC_0679
   MetaNetX MNXR95564

49. CDP-diacylglycerol synthetase (n-C16:1), EC 2.7.7.41
   CTP + H+ + 1,2-dihexadec-9-enoyl-sn-glycerol 3-phosphate => CDP-1,2-dihexadec-9-enoylglycerol + Diphosphate  (cytosol)
   Genes: EcolC_3485
   MetaNetX MNXR97159

50. CDP-Diacylglycerol pyrophostatase (n-C16:1), EC 3.6.1.26
   CDP-1,2-dihexadec-9-enoylglycerol + H2O => CMP + 2 H+ + 1,2-dihexadec-9-enoyl-sn-glycerol 3-phosphate  (cytosol)
   Genes: EcolC_4100
   MetaNetX MNXR96505

51. Phosphatidate phosphatase (n-C16:1)
   H2O + 1,2-dihexadec-9-enoyl-sn-glycerol 3-phosphate => 1,2-Diacyl-sn-glycerol (dihexadec-9-enoyl, n-C16:1) + Phosphate  (cytosol)
   Genes: EcolC_2348
   MetaNetX MNXR102353

52. Diacylglycerol kinase (n-C16:1)
   1,2-Diacyl-sn-glycerol (dihexadec-9-enoyl, n-C16:1) + ATP => ADP + H+ + 1,2-dihexadec-9-enoyl-sn-glycerol 3-phosphate  (cytosol)
   Genes: EcolC_3986
   MetaNetX MNXR97097

53. Phosphatidylglycerol synthase (n-C16:1), EC 2.7.8.5
   CDP-1,2-dihexadec-9-enoylglycerol + Glycerol 3-phosphate => CMP + H+ + Phosphatidylglycerophosphate (dihexadec-9-enoyl, n-C16:1)  (cytosol)
   Genes: EcolC_1727
   MetaNetX MNXR102594

54. Phosphatidylglycerol phosphate phosphatase (n-C16:1), EC 3.1.3.27
   H2O + Phosphatidylglycerophosphate (dihexadec-9-enoyl, n-C16:1) => Phosphatidylglycerol (dihexadec-9-enoyl, n-C16:1) + Phosphate  (cytosol)
   Genes: EcolC_2348 or EcolC_3215
   MetaNetX MNXR102565

55. Cyclopropane fatty acid synthase (Phosphatidylglycerol, n-C16:0), EC 2.1.1.79
   2 S-Adenosyl-L-methionine + Phosphatidylglycerol (dihexadec-9-enoyl, n-C16:1) => 2 S-Adenosyl-L-homocysteine + Cyclopropane phosphatidylglycerol (dihexadec-9,10-cyclo-anoyl, n-C16:0 cyclo) + 2 H+  (cytosol)
   Genes: EcolC_1968
   MetaNetX MNXR96653

56. Lysophospholipase L2 (acyltransferase, 2-acyl-glycerophosphoethanolamine, n-C16:1)
   2-Acyl-sn-glycero-3-phosphoethanolamine (n-C16:1) + Phosphatidylglycerol (dihexadec-9-enoyl, n-C16:1) => Acyl phosphatidylglycerol (n-C16:1) + Sn-Glycero-3-phosphoethanolamine  (cytosol)
   Genes: EcolC_4183
   MetaNetX MNXR101173

57. Lysophospholipase L2 (acyltransferase, 2-acyl-glycerophosphoglycerol, n-C16:1)
   2-Acyl-sn-glycero-3-phosphoglycerol (n-C16:1) + Phosphatidylglycerol (dihexadec-9-enoyl, n-C16:1) => Acyl phosphatidylglycerol (n-C16:1) + Glycerophosphoglycerol  (cytosol)
   Genes: EcolC_4183
   MetaNetX MNXR101180

58. Phosphatidylserine syntase (n-C16:1), EC 2.7.8.8
   CDP-1,2-dihexadec-9-enoylglycerol + L-Serine => CMP + H+ + Phosphatidylserine (dihexadec-9-enoyl, n-C16:1)  (cytosol)
   Genes: EcolC_1092
   MetaNetX MNXR103270

59. Phosphatidylserine decarboxylase (n-C16:1), EC 4.1.1.65
   H+ + Phosphatidylserine (dihexadec-9-enoyl, n-C16:1) => CO2 + Phosphatidylethanolamine (dihexadec-9enoyl, n-C16:1)  (cytosol)
   Genes: EcolC_3850
   MetaNetX MNXR103233

60. Cyclopropane fatty acid synthase (Phosphatidylethanolamine, n-C16:0), EC 2.1.1.79
   2 S-Adenosyl-L-methionine + Phosphatidylethanolamine (dihexadec-9enoyl, n-C16:1) => 2 S-Adenosyl-L-homocysteine + Cyclopropane phosphatidylethanolamine (dihexadec-9,10-cyclo-anoyl, n-C16:0 cyclo) + 2 H+  (cytosol)
   Genes: EcolC_1968
   MetaNetX MNXR96652

61. Acyl-phosphate:glycerol-3-phosphate acyltransferase (C18:0)
   Glycerol 3-phosphate + Octadecanoyl-phosphate (n-C18:0) => 1-octadecanoyl-sn-glycerol 3-phosphate + H+ + Phosphate  (cytosol)
   Genes: EcolC_0640
   MetaNetX MNXR95874

62. 1-octadecanoyl-sn-glycerol 3-phosphate O-acyltransferase (n-C18:0), EC 2.3.1.51
   1-octadecanoyl-sn-glycerol 3-phosphate + Octadecanoyl-ACP (n-C18:0ACP) => Acyl carrier protein + 1,2-dioctadecanoyl-sn-glycerol 3-phosphate  (cytosol)
   Genes: EcolC_0679
   MetaNetX MNXR95565

63. CDP-diacylglycerol synthetase (n-C18:0), EC 2.7.7.41
   CTP + H+ + 1,2-dioctadecanoyl-sn-glycerol 3-phosphate => CDP-1,2-dioctadecanoylglycerol + Diphosphate  (cytosol)
   Genes: EcolC_3485
   MetaNetX MNXR97160

64. CDP-Diacylglycerol pyrophostatase (n-C18:0), EC 3.6.1.26
   CDP-1,2-dioctadecanoylglycerol + H2O => CMP + 2 H+ + 1,2-dioctadecanoyl-sn-glycerol 3-phosphate  (cytosol)
   Genes: EcolC_4100
   MetaNetX MNXR96506

65. Phosphatidate phosphatase (n-C18:0)
   H2O + 1,2-dioctadecanoyl-sn-glycerol 3-phosphate => 1,2-Diacyl-sn-glycerol (dioctadecanoyl, n-C18:0) + Phosphate  (cytosol)
   Genes: EcolC_2348
   MetaNetX MNXR102354

66. Diacylglycerol kinase (n-C18:0)
   1,2-Diacyl-sn-glycerol (dioctadecanoyl, n-C18:0) + ATP => ADP + H+ + 1,2-dioctadecanoyl-sn-glycerol 3-phosphate  (cytosol)
   Genes: EcolC_3986
   MetaNetX MNXR97098

67. Phosphatidylglycerol synthase (n-C18:0), EC 2.7.8.5
   CDP-1,2-dioctadecanoylglycerol + Glycerol 3-phosphate => CMP + H+ + Phosphatidylglycerophosphate (dioctadecanoyl, n-C18:0)  (cytosol)
   Genes: EcolC_1727
   MetaNetX MNXR102595

68. Phosphatidylglycerol phosphate phosphatase (n-C18:0), EC 3.1.3.27
   H2O + Phosphatidylglycerophosphate (dioctadecanoyl, n-C18:0) => Phosphatidylglycerol (dioctadecanoyl, n-C18:0) + Phosphate  (cytosol)
   Genes: EcolC_3215 or EcolC_2348
   MetaNetX MNXR102566

69. Lysophospholipase L2 (acyltransferase, 2-acyl-glycerophosphoethanolamine, n-C18:0)
   2-Acyl-sn-glycero-3-phosphoethanolamine (n-C18:0) + Phosphatidylglycerol (dioctadecanoyl, n-C18:0) => Acyl phosphatidylglycerol (n-C18:0) + Sn-Glycero-3-phosphoethanolamine  (cytosol)
   Genes: EcolC_4183
   MetaNetX MNXR101174

70. Lysophospholipase L2 (acyltransferase, 2-acyl-glycerophosphoglycerol, n-C18:0)
   2-Acyl-sn-glycero-3-phosphoglycerol (n-C18:0) + Phosphatidylglycerol (dioctadecanoyl, n-C18:0) => Acyl phosphatidylglycerol (n-C18:0) + Glycerophosphoglycerol  (cytosol)
   Genes: EcolC_4183
   MetaNetX MNXR101181

71. Phosphatidylserine syntase (n-C18:0), EC 2.7.8.8
   CDP-1,2-dioctadecanoylglycerol + L-Serine => CMP + H+ + Phosphatidylserine (dioctadecanoyl, n-C18:0)  (cytosol)
   Genes: EcolC_1092
   MetaNetX MNXR103271

72. Phosphatidylserine decarboxylase (n-C18:0), EC 4.1.1.65
   H+ + Phosphatidylserine (dioctadecanoyl, n-C18:0) => CO2 + Phosphatidylethanolamine (dioctadecanoyl, n-C18:0)  (cytosol)
   Genes: EcolC_3850
   MetaNetX MNXR103234

73. Acyl-phosphate:glycerol-3-phosphate acyltransferase (C18:1)
   Glycerol 3-phosphate + Octadecanoyl-phosphate (n-C18:1) => 1-octadec-11-enoyl-sn-glycerol 3-phosphate + H+ + Phosphate  (cytosol)
   Genes: EcolC_0640
   MetaNetX MNXR95875

74. 1-octadec-7-enoyl-sn-glycerol 3-phosphate O-acyltransferase (n-C18:1), EC 2.3.1.51
   1-octadec-11-enoyl-sn-glycerol 3-phosphate + Cis-octadec-11-enoyl-[acyl-carrier protein] (n-C18:1) => Acyl carrier protein + 1,2-dioctadec-11-enoyl-sn-glycerol 3-phosphate  (cytosol)
   Genes: EcolC_0679
   MetaNetX MNXR95567

75. CDP-diacylglycerol synthetase (n-C18:1), EC 2.7.7.41
   CTP + H+ + 1,2-dioctadec-11-enoyl-sn-glycerol 3-phosphate => CDP-1,2-dioctadec-11-enoylglycerol + Diphosphate  (cytosol)
   Genes: EcolC_3485
   MetaNetX MNXR97161

76. CDP-Diacylglycerol pyrophostatase (n-C18:1), EC 3.6.1.26
   CDP-1,2-dioctadec-11-enoylglycerol + H2O => CMP + 2 H+ + 1,2-dioctadec-11-enoyl-sn-glycerol 3-phosphate  (cytosol)
   Genes: EcolC_4100
   MetaNetX MNXR96507

77. Phosphatidate phosphatase (n-C18:1)
   H2O + 1,2-dioctadec-11-enoyl-sn-glycerol 3-phosphate => 1,2-Diacyl-sn-glycerol (dioctadec-11-enoyl, n-C18:1) + Phosphate  (cytosol)
   Genes: EcolC_2348
   MetaNetX MNXR102356

78. Diacylglycerol kinase (n-C18:1)
   1,2-Diacyl-sn-glycerol (dioctadec-11-enoyl, n-C18:1) + ATP => ADP + H+ + 1,2-dioctadec-11-enoyl-sn-glycerol 3-phosphate  (cytosol)
   Genes: EcolC_3986
   MetaNetX MNXR97100

79. Phosphatidylglycerol synthase (n-C18:1), EC 2.7.8.5
   CDP-1,2-dioctadec-11-enoylglycerol + Glycerol 3-phosphate => CMP + H+ + Phosphatidylglycerophosphate (dioctadec-11-enoyl, n-C18:1)  (cytosol)
   Genes: EcolC_1727
   MetaNetX MNXR102596

80. Phosphatidylglycerol phosphate phosphatase (n-C18:1), EC 3.1.3.27
   H2O + Phosphatidylglycerophosphate (dioctadec-11-enoyl, n-C18:1) => Phosphatidylglycerol (dioctadec-11-enoyl, n-C18:1) + Phosphate  (cytosol)
   Genes: EcolC_2348 or EcolC_3215
   MetaNetX MNXR102567

81. Cyclopropane fatty acid synthase (Phosphatidylglycerol, n-C18:0), EC 2.1.1.79
   2 S-Adenosyl-L-methionine + Phosphatidylglycerol (dioctadec-11-enoyl, n-C18:1) => 2 S-Adenosyl-L-homocysteine + Cyclopropane phosphatidylglycerol (dioctadec-11,12-cyclo-anoyl, n-C18:0 cyclo) + 2 H+  (cytosol)
   Genes: EcolC_1968
   MetaNetX MNXR96655

82. Lysophospholipase L2 (acyltransferase, 2-acyl-glycerophosphoethanolamine, n-C18:1)
   2-Acyl-sn-glycero-3-phosphoethanolamine (n-C18:1) + Phosphatidylglycerol (dioctadec-11-enoyl, n-C18:1) => Acyl phosphatidylglycerol (n-C18:1) + Sn-Glycero-3-phosphoethanolamine  (cytosol)
   Genes: EcolC_4183
   MetaNetX MNXR101175

83. Lysophospholipase L2 (acyltransferase, 2-acyl-glycerophosphoglycerol, n-C18:1)
   2-Acyl-sn-glycero-3-phosphoglycerol (n-C18:1) + Phosphatidylglycerol (dioctadec-11-enoyl, n-C18:1) => Acyl phosphatidylglycerol (n-C18:1) + Glycerophosphoglycerol  (cytosol)
   Genes: EcolC_4183
   MetaNetX MNXR101182

84. Phosphatidylserine syntase (n-C18:1), EC 2.7.8.8
   CDP-1,2-dioctadec-11-enoylglycerol + L-Serine => CMP + H+ + Phosphatidylserine (dioctadec-11-enoyl, n-C18:1)  (cytosol)
   Genes: EcolC_1092
   MetaNetX MNXR103272

85. Phosphatidylserine decarboxylase (n-C18:1), EC 4.1.1.65
   H+ + Phosphatidylserine (dioctadec-11-enoyl, n-C18:1) => CO2 + Phosphatidylethanolamine (dioctadec-11-enoyl, n-C18:1)  (cytosol)
   Genes: EcolC_3850
   MetaNetX MNXR103235

86. Cyclopropane fatty acid synthase (Phosphatidylethanolamine, n-C18:0), EC 2.1.1.79
   2 S-Adenosyl-L-methionine + Phosphatidylethanolamine (dioctadec-11-enoyl, n-C18:1) => 2 S-Adenosyl-L-homocysteine + Cyclopropane phosphatidylethanolamine (dioctadec-11,12-cyclo-anoyl, n-C18:0 cyclo) + 2 H+  (cytosol)
   Genes: EcolC_1968
   MetaNetX MNXR96654

87. Glycerol-3-phosphate acyltransferase (C12:0), EC 2.3.1.15
   Dodecanoyl-ACP (n-C12:0ACP) + Glycerol 3-phosphate => 1-dodecanoyl-sn-glycerol 3-phosphate + Acyl carrier protein  (cytosol)
   Genes: EcolC_2507 and EcolC_3987
   MetaNetX MNXR99854

88. Glycerol-3-phosphate acyltransferase (C14:0), EC 2.3.1.15
   Glycerol 3-phosphate + Myristoyl-ACP (n-C14:0ACP) => 1-tetradecanoyl-sn-glycerol 3-phosphate + Acyl carrier protein  (cytosol)
   Genes: EcolC_2507 and EcolC_3987
   MetaNetX MNXR99855

89. Glycerol-3-phosphate acyltransferase (C14:1), EC 2.3.1.15
   Glycerol 3-phosphate + Cis-tetradec-7-enoyl-[acyl-carrier protein] (n-C14:1) => 1-tetradec-7-enoyl-sn-glycerol 3-phosphate + Acyl carrier protein  (cytosol)
   Genes: EcolC_2507 and EcolC_3987
   MetaNetX MNXR99856

90. Glycerol-3-phosphate acyltransferase (C16:0), EC 2.3.1.15
   Glycerol 3-phosphate + Palmitoyl-ACP (n-C16:0ACP) => 1-hexadecanoyl-sn-glycerol 3-phosphate + Acyl carrier protein  (cytosol)
   Genes: EcolC_2507 and EcolC_3987
   MetaNetX MNXR99857

91. Glycerol-3-phosphate acyltransferase (C16:1), EC 2.3.1.15
   Glycerol 3-phosphate + Cis-hexadec-9-enoyl-[acyl-carrier protein] (n-C16:1) => 1-hexadec-9-enoyl-sn-glycerol 3-phosphate + Acyl carrier protein  (cytosol)
   Genes: EcolC_2507 and EcolC_3987
   MetaNetX MNXR99859

92. Glycerol-3-phosphate acyltransferase (C18:0), EC 2.3.1.15
   Glycerol 3-phosphate + Octadecanoyl-ACP (n-C18:0ACP) => 1-octadecanoyl-sn-glycerol 3-phosphate + Acyl carrier protein  (cytosol)
   Genes: EcolC_2507 and EcolC_3987
   MetaNetX MNXR99860

93. Glycerol-3-phosphate acyltransferase (C18:1), EC 2.3.1.15
   Glycerol 3-phosphate + Cis-octadec-11-enoyl-[acyl-carrier protein] (n-C18:1) => 1-octadec-11-enoyl-sn-glycerol 3-phosphate + Acyl carrier protein  (cytosol)
   Genes: EcolC_2507 and EcolC_3987
   MetaNetX MNXR99862

94. Phosphatidylserine syntase (n-C14:0)
   CDP-1,2-ditetradecanoylglycerol + L-Serine => CMP + H+ + Phosphatidylserine (ditetradecanoyl, n-C14:0)  (cytosol)
   Genes: EcolC_1092
   MetaNetX MNXR103267

95. Phosphatidylserine decarboxylase (n-C14:0)
   H+ + Phosphatidylserine (ditetradecanoyl, n-C14:0) => CO2 + Phosphatidylethanolamine (ditetradecanoyl, n-C14:0)  (cytosol)
   Genes: EcolC_3850
   MetaNetX MNXR103230

96. Lysophospholipase L2 (acyltransferase, 2-acyl-glycerophosphoglycerol, n-C12:0)
   2-Acyl-sn-glycero-3-phosphoglycerol (n-C12:0) + Phosphatidylglycerol (didodecanoyl, n-C12:0) => Acyl phosphatidylglycerol (n-C12:0) + Glycerophosphoglycerol  (cytosol)
   Genes: EcolC_4183
   MetaNetX MNXR101176

97. Phosphatidylserine syntase (n-C12:0), EC 2.7.8.8
   CDP-1,2-didodecanoylglycerol + L-Serine => CMP + H+ + Phosphatidylserine (didodecanoyl, n-C12:0)  (cytosol)
   Genes: EcolC_1092
   MetaNetX MNXR103266

98. Phosphatidylserine decarboxylase (n-C12:0), EC 4.1.1.65
   H+ + Phosphatidylserine (didodecanoyl, n-C12:0) => CO2 + Phosphatidylethanolamine (didodecanoyl, n-C12:0)  (cytosol)
   Genes: EcolC_3850
   MetaNetX MNXR103229

99. Acylphosphatase (C12:0)
   Dodecanoly-phosphate (n-C12:0) + H2O => Dodecanoate (n-C12:0) + 2 H+ + Phosphate  (cytosol)
   Genes: EcolC_2628
   MetaNetX MNXR95876

100. 2-acyl-glycerophospho-ethanolamine acyltransferase (n-C12:0)
   2-Acyl-sn-glycero-3-phosphoethanolamine (n-C12:0) + ATP + Dodecanoate (n-C12:0) => AMP + Phosphatidylethanolamine (didodecanoyl, n-C12:0) + Diphosphate  (cytosol)
   Genes: EcolC_0879
   MetaNetX MNXR94757

101. 2-acyl-glycerophospho-glycerol acyltransferase (n-C12:0)
   2-Acyl-sn-glycero-3-phosphoglycerol (n-C12:0) + ATP + Dodecanoate (n-C12:0) => AMP + Phosphatidylglycerol (didodecanoyl, n-C12:0) + Diphosphate  (cytosol)
   Genes: EcolC_0879
   MetaNetX MNXR94771

102. Acyl-(acyl carrier protein):phosphate acyltransferase (C14:0)
   H+ + Myristoyl-ACP (n-C14:0ACP) + Phosphate => Acyl carrier protein + Tetradecanoyl-phosphate (n-C14:0)  (cytosol)
   Genes: EcolC_2507 and EcolC_2511
   MetaNetX MNXR95396

103. Acylphosphatase (C14:0)
   H2O + Tetradecanoyl-phosphate (n-C14:0) => 2 H+ + Phosphate + Tetradecanoate (n-C14:0)  (cytosol)
   Genes: EcolC_2628
   MetaNetX MNXR95877

104. 2-acyl-glycerophospho-ethanolamine acyltransferase (n-C14:0)
   2-Acyl-sn-glycero-3-phosphoethanolamine (n-C14:0) + ATP + Tetradecanoate (n-C14:0) => AMP + Phosphatidylethanolamine (ditetradecanoyl, n-C14:0) + Diphosphate  (cytosol)
   Genes: EcolC_0879
   MetaNetX MNXR94758

105. 2-acyl-glycerophospho-glycerol acyltransferase (n-C14:0)
   2-Acyl-sn-glycero-3-phosphoglycerol (n-C14:0) + ATP + Tetradecanoate (n-C14:0) => AMP + Phosphatidylglycerol (ditetradecanoyl, n-C14:0) + Diphosphate  (cytosol)
   Genes: EcolC_0879
   MetaNetX MNXR94772

106. Acyl-(acyl carrier protein):phosphate acyltransferase (C14:1)
   H+ + Phosphate + Cis-tetradec-7-enoyl-[acyl-carrier protein] (n-C14:1) => Acyl carrier protein + Tetradecanoyl-phosphate (n-C14:1)  (cytosol)
   Genes: EcolC_2507 and EcolC_2511
   MetaNetX MNXR95397

107. Acylphosphatase (C14:1)
   H2O + Tetradecanoyl-phosphate (n-C14:1) => 2 H+ + Phosphate + Tetradecenoate (n-C14:1)  (cytosol)
   Genes: EcolC_2628
   MetaNetX MNXR95878

108. 2-acyl-glycerophospho-ethanolamine acyltransferase (n-C14:1)
   2-Acyl-sn-glycero-3-phosphoethanolamine (n-C14:1) + ATP + Tetradecenoate (n-C14:1) => AMP + Phosphatidylethanolamine (ditetradec-7-enoyl, n-C14:1) + Diphosphate  (cytosol)
   Genes: EcolC_0879
   MetaNetX MNXR94759

109. 2-acyl-glycerophospho-glycerol acyltransferase (n-C14:1)
   2-Acyl-sn-glycero-3-phosphoglycerol (n-C14:1) + ATP + Tetradecenoate (n-C14:1) => AMP + Phosphatidylglycerol (ditetradec-7-enoyl, n-C14:1) + Diphosphate  (cytosol)
   Genes: EcolC_0879
   MetaNetX MNXR94773

110. Acyl-(acyl carrier protein):phosphate acyltransferase (C16:0)
   H+ + Palmitoyl-ACP (n-C16:0ACP) + Phosphate => Acyl carrier protein + Hexadecanoyl-phosphate (n-C16:0)  (cytosol)
   Genes: EcolC_2507 and EcolC_2511
   MetaNetX MNXR95398

111. Acylphosphatase (C16:0)
   H2O + Hexadecanoyl-phosphate (n-C16:0) => 2 H+ + Hexadecanoate (n-C16:0) + Phosphate  (cytosol)
   Genes: EcolC_2628
   MetaNetX MNXR95879

112. 2-acyl-glycerophospho-ethanolamine acyltransferase (n-C16:0), EC 2.3.1.40
   2-Acyl-sn-glycero-3-phosphoethanolamine (n-C16:0) + ATP + Hexadecanoate (n-C16:0) => AMP + Phosphatidylethanolamine (dihexadecanoyl, n-C16:0) + Diphosphate  (cytosol)
   Genes: EcolC_0879
   MetaNetX MNXR94760

113. 2-acyl-glycerophospho-glycerol acyltransferase (n-C16:0)
   2-Acyl-sn-glycero-3-phosphoglycerol (n-C16:0) + ATP + Hexadecanoate (n-C16:0) => AMP + Phosphatidylglycerol (dihexadecanoyl, n-C16:0) + Diphosphate  (cytosol)
   Genes: EcolC_0879
   MetaNetX MNXR94774

114. Acyl-(acyl carrier protein):phosphate acyltransferase (C16:1)
   H+ + Cis-hexadec-9-enoyl-[acyl-carrier protein] (n-C16:1) + Phosphate => Acyl carrier protein + Hexadecanoyl-phosphate (n-C16:1)  (cytosol)
   Genes: EcolC_2507 and EcolC_2511
   MetaNetX MNXR95399

115. Acylphosphatase (C16:1)
   H2O + Hexadecanoyl-phosphate (n-C16:1) => 2 H+ + Hexadecenoate (n-C16:1) + Phosphate  (cytosol)
   Genes: EcolC_2628
   MetaNetX MNXR95880

116. 2-acyl-glycerophospho-ethanolamine acyltransferase (n-C16:1)
   2-Acyl-sn-glycero-3-phosphoethanolamine (n-C16:1) + ATP + Hexadecenoate (n-C16:1) => AMP + Phosphatidylethanolamine (dihexadec-9enoyl, n-C16:1) + Diphosphate  (cytosol)
   Genes: EcolC_0879
   MetaNetX MNXR94761

117. 2-acyl-glycerophospho-glycerol acyltransferase (n-C16:1)
   2-Acyl-sn-glycero-3-phosphoglycerol (n-C16:1) + ATP + Hexadecenoate (n-C16:1) => AMP + Phosphatidylglycerol (dihexadec-9-enoyl, n-C16:1) + Diphosphate  (cytosol)
   Genes: EcolC_0879
   MetaNetX MNXR94775

118. Acyl-(acyl carrier protein):phosphate acyltransferase (C18:0)
   H+ + Octadecanoyl-ACP (n-C18:0ACP) + Phosphate => Acyl carrier protein + Octadecanoyl-phosphate (n-C18:0)  (cytosol)
   Genes: EcolC_2507 and EcolC_2511
   MetaNetX MNXR95400

119. Acylphosphatase (C18:0)
   H2O + Octadecanoyl-phosphate (n-C18:0) => 2 H+ + Octadecanoate (n-C18:0) + Phosphate  (cytosol)
   Genes: EcolC_2628
   MetaNetX MNXR95881

120. 2-acyl-glycerophospho-ethanolamine acyltransferase (n-C18:0), EC 2.3.1.40
   2-Acyl-sn-glycero-3-phosphoethanolamine (n-C18:0) + ATP + Octadecanoate (n-C18:0) => AMP + Phosphatidylethanolamine (dioctadecanoyl, n-C18:0) + Diphosphate  (cytosol)
   Genes: EcolC_0879
   MetaNetX MNXR94762

121. 2-acyl-glycerophospho-glycerol acyltransferase (n-C18:0)
   2-Acyl-sn-glycero-3-phosphoglycerol (n-C18:0) + ATP + Octadecanoate (n-C18:0) => AMP + Phosphatidylglycerol (dioctadecanoyl, n-C18:0) + Diphosphate  (cytosol)
   Genes: EcolC_0879
   MetaNetX MNXR94776

122. Acyl-(acyl carrier protein):phosphate acyltransferase (C18:1)
   H+ + Cis-octadec-11-enoyl-[acyl-carrier protein] (n-C18:1) + Phosphate => Acyl carrier protein + Octadecanoyl-phosphate (n-C18:1)  (cytosol)
   Genes: EcolC_2507 and EcolC_2511
   MetaNetX MNXR95401

123. Acylphosphatase (C18:1)
   H2O + Octadecanoyl-phosphate (n-C18:1) => 2 H+ + Octadecenoate (n-C18:1) + Phosphate  (cytosol)
   Genes: EcolC_2628
   MetaNetX MNXR95882

124. 2-acyl-glycerophospho-ethanolamine acyltransferase (n-C18:1)
   2-Acyl-sn-glycero-3-phosphoethanolamine (n-C18:1) + ATP + Octadecenoate (n-C18:1) => AMP + Phosphatidylethanolamine (dioctadec-11-enoyl, n-C18:1) + Diphosphate  (cytosol)
   Genes: EcolC_0879
   MetaNetX MNXR94763